Pathway figure: N-glycosylation pathway
Paper: Comparative Analysis of Protein Glycosylation Pathways in Humans and the Fungal Pathogen Candida albicans . Iván Martínez-Duncker, et al. Int J Microbiol. 2014;2014:267497. PMC4106090, F1
Possible Homo sapiens genes, matched automatically to the figure's text: MNT, MOGS, GANAB, GALT, MANEA

Caption: The N-glycosylation pathway. Commonalities and divergence in the N-linked glycosylation pathway. The shared structures between humans and Candida albicans have been colored, showing the rER synthesis of the Glc3Man9GlcNAc2 glycan and its transfer by the OST complex to a nascent protein. Once transferred, the Glc3Man9GlcNAc2 glycan is trimmed by the action of glucosidases and enters a quality control checkpoint performed by the CNX/CRT cycle. Once it passes this checkpoint, it is trimmed by mannosidase MAN1B1 to generate a Man8GlcNAc2 structure. At this point divergence occurs with C. albicans that synthesizes high-mannose glycans. In humans, the Man8GlcNAc2 structure is further demannosylated to Man5GlcNAc2 by Golgi mannosidases type I (MAN1A, MAN1B, and MAN1C). This N-linked glycan suffers further demannosylation and glycosylation processing by type II mannosidases (MAN2A1, MAN2A2), N-acetyl-galactosaminyl transferases (GlcNAcT), galactosyltransferases (GalT), fucosyltransferases (FUT) and sialyltransferases (STs). In humans, a glucosidase-independent trimming of Glc3Man9GlcNAc2 takes place, generating a Man8GlcNAc2 structure. In addition, lysosomal targeting of glycoproteins through modification with phosphate groups is only found in human cells.
